Pathway figure: Nutraceuticals on the stem cell compartment in heart diseases
Paper: Pathophysiological Basis for Nutraceutical Supplementation in Heart Failure: A Comprehensive Review. Vincenzo Mollace, et al. Nutrients. 2021 Jan;13(1):257. PMC7829856, F2
Text mining of the figure suggests these Homo sapiens genes: AKT2, AKT3, AKT1, PRKAG2, PRKAA1, PRKAA2, PRKAB1, PRKAB2, PRKAG1, PRKAG3, HMOX1, PRDX2, PRDX1, MAPK3, MAPK1

Caption: Effects of nutraceuticals on the stem cell compartment in heart diseases. (A) CoQ10 inhibits high glucose-induced endothelial progenitor cell (EPC) dysfunction and death via modulation of the 5′ adenosine monophosphate-activated protein kinase (AMPK) pathway, upregulating endothelial nitric oxide synthase (eNOS) activity and heme oxygenase-1 (HO-1) expression; (B) oleuropein attenuates AngII-mediated oxidative stress in vascular progenitor cells (VPCs) though direct scavenging activity and regulates the ERK1/2-Prdx and Akt/eNOS signalling pathway; (C) the bergamot polyphenolic fraction (BPF) protects endogenous CSCs against DOXO-induced cardiotoxicity though its direct antioxidant properties and stimulates CSC activation and differentiation in newly formed cardiomyocytes.
